A compound

## Properties
- Formula: C53H67N9O10S. C34H50N4O9S
- Exact mass: 1711.803
- Mol weight: 1713.0656

This compound is Quinupristin-dalfopristin.
KEGG compound C08034

## Comment
- Same as: D00854

## Cross-references
- CAS: 126602-89-9
- PubChem: 10234
- ChEBI: 8733
- NIKKAJI: J508.358C
